# CcdAB toxin-antitoxin complex
Organism: Escherichia coli K-12
Complex Portal accession: CPX-5908
Assembly: Heterotetramer

Type II toxin-antitoxin (TA) system formed by the toxin (ccdB), and the antitoxin (ccdA). TA systems act as effectors of dormancy and persistence, with the toxin causing growth arrest by interfering with a vital cellular process, such as transcription, translation or DNA replication, and the cognate antitoxin neutralizing the toxin activity during normal growth conditions. Formation of this complex dissociates the CcdB-poisoned gyrase complex (CPX-5906) in a process called rejuvenation. The CcdAB complex also acts as a repressor of the ccd operon.

Properties: ccdA binds consecutively to two partially overlapping sites on ccdB. When ccdB is in complex with gyrA (P0AES4), a large portion of the ccdA residue 37-72-binding surface is shielded and only the ccdA 65-72 segment can access its binding site. Binding of this segment induces a conformational change in ccdB, releasing it from gryA. The ccdA 37-63 segment then locks onto ccdB with the complex forming a chain of alternating ccdA2 and ccdB2 dimers. A ccdA:2xccdB2 trimer may also form and appears to be sufficient for rejuvenation, a 2xccdA:ccdB4 complex which lacks corepressor activity may also exist.

Gene Ontology: transcription repressor complex (GO:0017053); negative regulation of transcription, DNA-templated (GO:0045892); toxin-antitoxin complex (GO:0110001)

Components:
ccdA (Antitoxin CcdA, UniProt P62552), 2 copies
ccdB (Toxin CcdB, UniProt P62554), 2 copies

PDB structures: 3G7Z
Evidence: physical interaction evidence used in manual assertion (ECO:0000353); intact:EBI-25647753
References: PMID 19647513